proatranorin I (cpd47001) in ModelSEED biochemistry

formula C19H20O7, charge 0, mass 360.363; SMILES COC(=O)c1c(C)cc(OC(=O)c2c(C)cc(O)c(C)c2O)c(C)c1O; InChIKey ODMVDRJFBPXTRQ-UHFFFAOYSA-N

MetaCyc CPD-25209

Formed in:
- S-Adenosyl-L-methionine + 4-O-demethylbarbatate <=> S-Adenosyl-homocysteine + proatranorin I (rxn58374)
Consumed in:
- O2 + Reduced flavin + proatranorin I <=> H2O + H+ + Flavin + proatranorin IV (rxn57855)